# 4-(Methylnitrosamino)-1-(3-pyridyl)-1-butanol <=> 4-(Methylnitrosamino)-1-(3-pyridyl-N-oxide)-1-butanol
KEGG reaction R09430

Equation:
4-(Methylnitrosamino)-1-(3-pyridyl)-1-butanol <=> 4-(Methylnitrosamino)-1-(3-pyridyl-N-oxide)-1-butanol

Compounds:
  4-(Methylnitrosamino)-1-(3-pyridyl)-1-butanol (C19574, C10H15N3O2)
  4-(Methylnitrosamino)-1-(3-pyridyl-N-oxide)-1-butanol (C19603, C10H15N3O3)

Substrate-product pairs:
  4-(Methylnitrosamino)-1-(3-pyridyl)-1-butanol / 4-(Methylnitrosamino)-1-(3-pyridyl-N-oxide)-1-butanol (RC02532)

Pathways:
  Metabolism of xenobiotics by cytochrome P450 (map00980)

Comment:
  N-oxidation
